Plasma biomarker identification for lung cancer using pathway analysis plot (a), alanine, aspartate and glutamate metabolism pathway (b), taurine and hypotaurine metabolism pathway (c), pyruvate metabolism pathway (d) and correlation network plot (e)
Serum and Plasma Metabolomic Biomarkers for Lung Cancer. Nishith Kumar, et al. Bioinformation. 2017;13(6):202-208. PMC5512859, F3
